Organism: Mus musculus
Assembly: Heterotetramer

Components:
Rara (Retinoic acid receptor alpha, UniProt P11416), 2 copies
Ncoa2 (Nuclear receptor coactivator 2, UniProt Q61026), 2 copies

Ligands: all-trans-retinoic acid (CHEBI:15367)
Evidence: biological system reconstruction evidence based on orthology evidence used in manual assertion (ECO:0005544)
References: PMID 22642567, PMID 9430642

Complex: RARalpha-NCOA2 activated retinoic acid receptor complex
Complex Portal accession: CPX-668
Also called: NR1B1-NCOA2 complex; RAR-SRC2 complex; RARA-NCOA2 activated retinoic acid receptor complex

Member of the nuclear receptor (NR) family of ligand-regulated transcription factor complexes controlling the expression of numerous genes with a role in cellular differentiation, proliferation and apoptosis. The all-trans retinoic acid receptor (Rara) is an important member of the nuclear receptor family because it forms heterodimers with many other receptors, including 9-cis retinoic acid receptors (retinoid X receptor, RXRs). Like other NRs, Rara contains DNA-binding and ligand-binding domains (DBD, LBD). In the absence of agonist, the complex recruits the corepressor proteins NCoR or SMRT and associated factors such as histone deacetylases or DNA-methyl transferases that may lead to an inactive condensed chromatin structure, preventing transcription. Upon ligand binding, RARs undergo a conformational change that results in the release of corepressors and transcriptional coactivators, such as Ncoa2, are recruited to the LBD which activates transcription.

Properties: Coactivator Ncoa2 contains an LXXLL motif (where X is any amino acid) which forms strong ligand-dependent interactions with members of the retinoic acid receptor superfamily of proteins.

Gene Ontology: transcription regulator complex (GO:0005667); positive regulation of transcription from RNA polymerase II promoter (GO:0045944); RNA polymerase II regulatory region sequence-specific DNA binding (GO:0000977); retinoic acid binding (GO:0001972); retinoic acid-responsive element binding (GO:0044323); nuclear receptor activity (GO:0004879)